Pathway figure: Cholesterol biosynthesis pathway, the enzymes involved in the synthesis and the diseases associated with the defective enzymes
Paper: 7-Dehydrocholesterol-derived oxysterols cause neurogenic defects in Smith-Lemli-Opitz syndrome. Hideaki Tomita, et al. eLife. 2022;11:e67141. PMC9519149, F2
Text mining of the figure suggests these Homo sapiens genes: CYP51A1, DHCR24, SC5D, EBP, DHCR7
Text mining of the figure suggests these Mus musculus genes: Dhcr24, Sc5d, Ebp, Dhcr7

Caption: Related to .
